TRADD (Homo sapiens): relations recorded in Comparative Toxicogenomics Database
Pathway Commons computed the links between genes from records about chemicals. Many just mean that two genes share a chemical or a treatment in the cited papers.

TRADD changes the state of NFKB1 [PMID 10356400, 11684013]; RELA [PMID 10356400, 11684013].
TRADD has its expression controlled by INS [PMID 28628672]; NOG [PMID 27188386]; TNF [PMID 30096344].
TRADD has its state changed by ABCB1 [PMID 15112361, 16077199]; SLC22A1 [PMID 16077199, 24947867]; SLCO1A2 [PMID 16077199, 24947867]; SLCO1B1 [PMID 16077199, 24947867]; SLCO1B3 [PMID 16077199, 24947867]; SLCO2A1 [PMID 16077199, 24947867]; SLCO2B1 [PMID 16077199, 24947867]; SLCO5A1 [PMID 16077199, 24947867].
TRADD is affected by 1'-acetoxychavicol acetate [PMID 15905586]; 17beta-estradiol [PMID 23373633]; 2,2',4,4'-Tetrabromodiphenyl ether [PMID 27589474]; 2,3,7,8-tetrachlorodibenzodioxine [PMID 19520675, 20106945, 21632981, 34747641]; 2-Hydroxy-6-(8,11,14-pentadecatrienyl)benzoic acid [PMID 18349320]; 3-isobutyl-1-methyl-7H-xanthine [PMID 28628672]; 5-fluorouracil [PMID 34151400]; Aloe emodin [PMID 19928967]; Arsenic [PMID 32525701]; Beta-Solamarine [PMID 17619073]; CGP 52608 [PMID 28238834]; Copper [PMID 30911355]; Resveratrol [PMID 23557933]; Rhein [PMID 31436023]; all-trans-retinoic acid [PMID 16249480]; bis(2-ethylhexyl) phthalate [PMID 31163220]; bisphenol F [PMID 28628672]; cadmium atom [PMID 24376830]; cannabidiol [PMID 30096889]; chelator [PMID 30911355]; chromium(6+) [PMID 27793765]; cisplatin [PMID 27392435]; copper(II) sulfate [PMID 19549813]; coumarin [PMID 32578917]; curcumin [PMID 15713895].
TRADD is affected by cylindrospermopsin [PMID 23726867]; dexamethasone [PMID 28628672]; dioscin [PMID 29990575, 33359023]; disodium selenite [PMID 18175754]; dorsomorphin [PMID 27188386]; entinostat [PMID 27188386]; ethylparaben [PMID 37690743]; gold molecular entity [PMID 30096344]; hesperidin [PMID 24633329]; hydrogen peroxide [PMID 20044591]; hydroquinone [PMID 15452088]; hydroxyurea [PMID 17653085]; indometacin [PMID 28628672]; irinotecan [PMID 15956246]; iron(2+) sulfate (anhydrous) [PMID 33554279]; ivermectin [PMID 32959892]; leflunomide [PMID 28988120]; menadione [PMID 20044591]; metformin [PMID 29309887]; methotrexate [PMID 24449571]; methylarsonous acid [PMID 20886546]; nickel atom [PMID 25583101]; o-anisidine [PMID 28089782]; ozone [PMID 35430440]; paclitaxel [PMID 29309887].
TRADD is affected by paraquat [PMID 18836921]; parthenolide [PMID 16921510]; pentachlorophenol [PMID 18486366]; phenobarbital [PMID 19159669]; phenylmercury acetate [PMID 26272509, 27188386]; propylparaben [PMID 24481588]; pyrethrins [PMID 35321623]; quercetin [PMID 16077199]; silver molecular entity [PMID 30096344]; simvastatin [PMID 17277159]; sodium arsenite [PMID 20886546, 29361514]; trichostatin A [PMID 18709356]; triclosan [PMID 30510588]; valproic acid [PMID 17653085, 19136453, 21427059, 23179753, 24383497, 25979313 and 2 more]; vorinostat [PMID 16377638]; zerumbone [PMID 16007145]; zoledronic acid [PMID 19036117].
TRADD is in a complex with RORA; STAT1.